Organism: Homo sapiens
Source: HGNC, mainclass

Members (3):
HMBOX1, HNF1A, HNF1B

Category: HNF class homeoboxes